(R)-carnitine(out) + chloride(out) + 2 Na(+)(out) = (R)-carnitine(in) + chloride(in) + 2 Na(+)(in)
Rhea reaction RHEA:71291

Left side:
- (R)-carnitine (outside): CHEBI:16347; formula C7H15NO3, charge 0; SMILES C[N+](C)(C)C[C@H](O)CC(=O)[O-]
- chloride (outside): CHEBI:17996; formula Cl, charge -1; SMILES [Cl-]
- 2 x Na(+) [sodium(1+)] (outside): CHEBI:29101; formula Na, charge 1; SMILES [Na+]
Right side:
- (R)-carnitine (inside): CHEBI:16347; formula C7H15NO3, charge 0; SMILES C[N+](C)(C)C[C@H](O)CC(=O)[O-]
- chloride (inside): CHEBI:17996; formula Cl, charge -1; SMILES [Cl-]
- 2 x Na(+) [sodium(1+)] (inside): CHEBI:29101; formula Na, charge 1; SMILES [Na+]
Reaction SMILES (left to right): C[N+](C)(C)C[C@H](O)CC(=O)[O-].[Cl-].[Na+].[Na+]>>C[N+](C)(C)C[C@H](O)CC(=O)[O-].[Cl-].[Na+].[Na+]
Status: approved, transport across a membrane, chemically balanced.

Enzymes curated in Swiss-Prot (2 proteins, 2 organisms):
- Homo sapiens (Human): SLC6A14, Sodium- and chloride-dependent neutral and basic amino acid transporter B(0+) (Q9UN76; experimental; PMID:17855766)
- Mus musculus (Mouse): Slc6a14, Sodium- and chloride-dependent neutral and basic amino acid transporter B(0+) (Q9JMA9; experimental; PMID:11306651)

Literature: PMID:11306651
